Future treatments for HHT
Future treatments for hereditary hemorrhagic telangiectasia. Florian Robert, et al. Orphanet J Rare Dis. 2020;15:4. PMC6945546, F3

Future treatments for HHT. The HHT-causing mutations of genes encoding components of the BMP9/BMP10 signaling pathway (indicated by red asterisks), result in decreased downstream signaling (indicated by thinner arrows than in Fig. ) and increased activity of the VEGF and ANGPT2 signaling pathways (indicated by thicker arrows than in Fig. ). Several drugs that target these pathways are already in use in clinical trials (blue boxes) or under evaluation in preclinical studies (parma boxes) for HHT treatment. Currently evaluated HHT treatments target VEGF via anti-VEGF antibodies (bevacizumab) or VEGFR2 tyrosine kinase inhibitors (VEGFR2-TKI such as pazopanib). Tacrolimus and sirolimus were identified through recent high-throughput screening of FDA-approved drugs as activators of ALK1 (and ALK3) signaling. They are under phase I/II trials as clinical treatments for HHT. Preclinical studies are investigating the beneficial effects of anti-ANGPT2 antibodies (LC-10) and PI3-kinase inhibitors (wortmannin or LY294002). As shown on this cartoon, all these treatments aim at restoring the balance between the BMP9 pathway and the VEGF/ANGPT2 pathways in order to re-establish vascular quiescence

Text mining of the figure suggests these Homo sapiens genes: BMP10, ANGPT2, ENG, SRC, SMAD5, SMAD1, SMAD9, PTEN
Text mining of the figure suggests these Mus musculus genes: Bmp10, Angpt2, Eng, Src, Smad5, Smad1, Smad9, Smad4, Pten, Mak
